Pathway figure: Emerging Role of Non-Coding RNAs in Senescence
Paper: Emerging Role of Non-Coding RNAs in Senescence. Soudeh Ghafouri-Fard, et al. Front Cell Dev Biol. 2022;10:869011. PMC9294638, F4
Possible Homo sapiens genes, matched automatically to the figure's text: CAB39, MTOR, PTEN, PDK1, MDM2, GSK3B

Caption: A schematic diagram of the role of several miRNAs in the senescence process through regulating PI3K/AKT/mTOR signaling cascade. Mounting evidence has demonstrated that aberrant expression of various miRNAs could be correlated with cellular senescence. As an illustration, a recent study has detected that miR-221 could play a crucial role in modulating proliferation, chemotherapy sensitivity and senescence in lung cancer cells via downregulating PTEN and upregulating AKT expression levels (). Moreover, another research has revealed that high glucose could result in premature senescence of human glomerular mesangial cells via reducing miR-126 and p-Akt expression levels and promote in the expression of p53, p21 and Rb proteins in the high-dose d-glucose group (). Furthermore, another study has detected that miR-21 could elevate cardiac aging induced by D-gal and Dox via suppressing PTEN (). In addition, miR-34a-3p could enhance the senescence of dental pulp stem cells via inhibiting CAB39 expression through the AMPK/mTOR signaling pathway (). Green lines indicate the positive regulatory effect among miRNAs and their targets, and red lines depict negative one among them.
